linsidomine
Mus musculus, Comparative Toxicogenomics Database, MeSH C002385

Linsidomine results in decreased expression of protein:
- Bcl2, Parp1 (PMID 12880480)
- Ccnd1, Pcna (PMID 12600834)

Linsidomine results in increased metabolism of protein:
- Akt1, Insr (PMID 19682478)

Linsidomine results in increased expression of protein:
- Bax, Mt1 (PMID 12880480)

Linsidomine results in increased secretion of protein:
- Il6, Tnf (PMID 29175419)

Linsidomine results in decreased expression of mRNA:
- Ccnd1 (PMID 12600834)

Linsidomine affects the localization of protein:
- Cycs (PMID 12880480)

Linsidomine results in decreased activity of protein:
- E2f2 (PMID 12600834)

Linsidomine results in decreased phosphorylation of protein:
- Rb1 (PMID 12600834)

Interactions in context:
- linsidomine inhibits the reaction [INS1 protein results in increased phosphorylation of AKT1 protein] (PMID 19682478)
- Selegiline inhibits the reaction [linsidomine results in increased expression of BAX protein] (PMID 12880480)
- [linsidomine results in increased abundance of Nitric Oxide] which results in increased expression of BCL2 mRNA (PMID 7706495)
- [linsidomine results in increased abundance of Nitric Oxide] which results in increased expression of BCL2 protein (PMID 7706495)
- Selegiline inhibits the reaction [linsidomine results in decreased expression of BCL2 protein] (PMID 12880480)
- CAT protein inhibits the reaction [linsidomine results in decreased expression of CCND1 mRNA] (PMID 12600834)
- CAT protein inhibits the reaction [linsidomine results in decreased expression of CCND1 protein] (PMID 12600834)
- Selegiline inhibits the reaction [linsidomine affects the localization of CYCS protein] (PMID 12880480)
- TLR4 gene mutant form inhibits the reaction [linsidomine results in increased secretion of IL6 protein] (PMID 29175419)
- linsidomine inhibits the reaction [INS1 protein binds to PIK3R1 protein] (PMID 19682478)
- linsidomine inhibits the reaction [INS1 protein results in increased activity of PIK3R1 protein] (PMID 19682478)
- linsidomine inhibits the reaction [INS1 protein results in increased phosphorylation of INSR protein] (PMID 19682478)
- linsidomine inhibits the reaction [INS1 protein results in increased phosphorylation of IRS1 protein] (PMID 19682478)
- linsidomine results in increased metabolism of and results in decreased expression of IRS1 protein (PMID 19682478)
- MT1 protein results in decreased susceptibility to linsidomine (PMID 16291239)
- Selegiline inhibits the reaction [linsidomine results in increased expression of MT1 protein] (PMID 12880480)
- 1,2-dithiol-3-thione promotes the reaction [NFE2L2 results in decreased susceptibility to linsidomine] (PMID 18367636)
- NFE2L2 results in decreased susceptibility to linsidomine (PMID 18367636)
- Selegiline inhibits the reaction [linsidomine results in decreased expression of PARP1 protein] (PMID 12880480)
- linsidomine results in increased phosphorylation of and results in increased activity of PEPD protein (PMID 16167338)
- PER2 protein mutant form results in decreased susceptibility to linsidomine (PMID 25628599)
- ethyl 6-(N-(2-chloro-4-fluorophenyl)sulfamoyl)cyclohex-1-ene-1-carboxylate inhibits the reaction [linsidomine affects the activity of RELA protein] (PMID 29175419)
- linsidomine affects the localization of and affects the activity of RELA protein (PMID 29175419)
- TLR4 gene mutant form inhibits the reaction [linsidomine results in increased secretion of TNF protein] (PMID 29175419)

Effects on cell and tissue processes:
- [linsidomine results in increased abundance of Nitric Oxide] which results in decreased apoptotic DNA fragmentation, in Spleen, B-Lymphocytes, Cells, Cultured (PMID 7706495)
- linsidomine inhibits the reaction [Mercaptopurine results in increased apoptotic process], in Spleen, B-Lymphocytes (PMID 9058596)
- [linsidomine results in increased abundance of Nitric Oxide] which results in decreased apoptotic process, in Spleen, B-Lymphocytes, Cells, Cultured (PMID 7706495)
- linsidomine results in increased cell death, in Embryo, Mammalian, Fibroblasts (PMID 25628599)
- PER2 protein mutant form inhibits the reaction [linsidomine results in increased cell death], in Embryo, Mammalian, Fibroblasts (PMID 25628599)
- [PER2 protein mutant form results in decreased susceptibility to linsidomine] which results in decreased cell death, in Embryo, Mammalian, Fibroblasts (PMID 25628599)
- linsidomine results in decreased cell redox homeostasis, in RAW 264.7 Cells (PMID 29175419)
- [linsidomine results in decreased cell redox homeostasis] which results in decreased abundance of Antioxidants, in RAW 264.7 Cells (PMID 29175419)
- EUK-134 inhibits the reaction [linsidomine results in increased lipid oxidation], in RAW 264.7 Cells (PMID 29175419)
- EUK-134 inhibits the reaction [[linsidomine results in increased lipid oxidation] which results in increased abundance of 4-hydroxy-2-nonenal], in RAW 264.7 Cells (PMID 29175419)
- linsidomine results in increased lipid oxidation, in RAW 264.7 Cells (PMID 29175419)
- [linsidomine results in increased lipid oxidation] which results in increased abundance of 4-hydroxy-2-nonenal, in RAW 264.7 Cells (PMID 29175419)
- linsidomine inhibits the reaction [Resveratrol affects negative regulation of glucose import], in Lung, Cell Line, Tumor (PMID 24221993)
- linsidomine results in increased negative regulation of mitotic cell cycle, in Pulmonary Alveoli, Cell Line (PMID 12600834)
- [linsidomine results in increased abundance of Reactive Nitrogen Species] which results in increased peptidyl-tyrosine modification, in RAW 264.7 Cells (PMID 29175419)
- linsidomine affects positive regulation of glucose import, in Lung, Cell Line, Tumor (PMID 24221993)
- ethyl 6-(N-(2-chloro-4-fluorophenyl)sulfamoyl)cyclohex-1-ene-1-carboxylate inhibits the reaction [linsidomine results in increased positive regulation of NF-kappaB transcription factor activity], in RAW 264.7 Cells (PMID 29175419)
- EUK-134 inhibits the reaction [linsidomine results in increased positive regulation of NF-kappaB transcription factor activity], in RAW 264.7 Cells (PMID 29175419)
- linsidomine results in increased positive regulation of NF-kappaB transcription factor activity, in RAW 264.7 Cells (PMID 29175419)
- TLR4 protein promotes the reaction [linsidomine results in increased positive regulation of NF-kappaB transcription factor activity], in RAW 264.7 Cells (PMID 29175419)
- linsidomine results in increased positive regulation of protein import into nucleus, in RAW 264.7 Cells (PMID 29175419)
- [linsidomine results in increased positive regulation of protein import into nucleus] which affects the localization of RELA protein, in RAW 264.7 Cells (PMID 29175419)
- linsidomine results in increased positive regulation of reactive oxygen species biosynthetic process, in RAW 264.7 Cells (PMID 29175419)
